Reaction: H+ + NADPH + 3-Cyanobenzaldehyde <-> NADP+ + 3-Cyanobenzyl alcohol (SABIO-RK)
MetaNetX Reaction: MNXR130048